Reaction: (2R)-2-phosphoglycerate = (2R)-3-phosphoglycerate
Mass and charge balanced.
Compounds:
- (2R)-2-phosphoglycerate (MNXM275; chebi:58289), C3H4O7P, charge -3, SMILES O=C([O-])[C@@H](CO)OP(=O)([O-])[O-]
- (2R)-3-phosphoglycerate (MNXM727604; chebi:58272), C3H4O7P, charge -3, SMILES O=C([O-])[C@H](O)COP(=O)([O-])[O-]

The same reaction in each source database:
- BiGG: D-Glycerate 2-phosphate = 3-Phospho-D-glycerate
- BiGG: 3-Phospho-D-glycerate = D-Glycerate 2-phosphate
- KEGG: 2-Phospho-D-glycerate <=> 3-Phospho-D-glycerate
- MetaCyc: 2-phospho-D-glycerate <=> 3-phospho-D-glycerate
- Rhea: (2R)-2-phosphoglycerate = (2R)-3-phosphoglycerate
- SABIO-RK: 2-Phosphoglycerate = Glycerate 3-phosphate
- SABIO-RK: 3-Phospho-D-glycerate = 2-Phospho-D-glycerate
- ModelSEED: 2-Phospho-D-glycerate = 3-Phosphoglycerate
- ModelSEED: 3-Phosphoglycerate = 2-Phospho-D-glycerate
- VMH: D-Glycerate 2-phosphate => 3-Phospho-D-glycerate

Names: Phosphoglycerate mutase, chloroplast; Phosphoglycerate mutase; Phosphoglycerate mutase, flagellar; Phosphoglycerate mutase, mitochondria; D-phosphoglycerate 2,3-phosphomutase; 2-Phospho-D-glycerate 2,3-phosphomutase; GriP mutase; MPGM; PGA mutase; PGAM; PGAM-d; PGAM-i; R01518; bisphosphoglyceromutase; diphosphoglycerate mutase; diphosphoglycomutase; glycerate phosphomutase (diphosphoglycerate cofactor); monophosphoglycerate mutase; monophosphoglyceromutase; phosphoglycerate mutase; phosphoglycerate phosphomutase; phosphoglyceratemutase; phosphoglyceromutase; 3PGAREARR-RXN.d; phosphoglycerate mutase, mitochondria; R_PGMm; phosphoglycerate mutase (2,3-diphosphoglycerate-dependent); phosphoglycerate mutase (2,3-diphosphoglycerate-independent)
EC numbers: 5.4.2.1 (Transferred entry: 5.4.2.11 and 5.4.2.12); 5.4.2.11 (phosphoglycerate mutase (2,3-diphosphoglycerate-dependent)); 5.4.2.12 (phosphoglycerate mutase (2,3-diphosphoglycerate-independent))
Source identifiers: BiGG PGAM_h, BiGG PGM, BiGG PGMf, BiGG PGMm, KEGG R01518, MetaCyc 3PGAREARR-RXN, MetaCyc RXN-15513, Rhea 15901, SABIO-RK 7, SABIO-RK 7641, ModelSEED rxn01106, ModelSEED rxn18917, ModelSEED rxn35234, VMH PGM
MetaNetX MNXR102547
